Pathway: L-histidine biosynthesis
Organism: Syntrophobacter fumaroxidans (strain DSM 10017 / MPOB)

Class: Amino-acid biosynthesis

Sub-pathway: L-histidine from 5-phospho-alpha-D-ribose 1-diphosphate
Step 3 of 9: Phosphoribosyl-AMP cyclohydrolase, gene hisI (Sfum_4056), UniProt A0LQM0, EC 3.5.4.19
  1-(5-phospho-beta-D-ribosyl)-5'-AMP + H2O = 1-(5-phospho-beta-D-ribosyl)-5-[(5-phospho-beta-D-ribosylamino)methylideneamino]imidazole-4-carboxamide [RHEA:20049]
  Cofactors: Mg(2+), Zn(2+)
  Location: Cytoplasm
  Evidence for the pathway: by sequence model
Step 4 of 9: 1-(5-phosphoribosyl)-5-[(5-phosphoribosylamino)methylideneamino] imidazole-4-carboxamide isomerase, gene hisA (Sfum_1215), UniProt A0LHK5, EC 5.3.1.16
  1-(5-phospho-beta-D-ribosyl)-5-[(5-phospho-beta-D-ribosylamino)methylideneamino]imidazole-4-carboxamide = 5-[(5-phospho-1-deoxy-D-ribulos-1-ylimino)methylamino]-1-(5-phospho-beta-D-ribosyl)imidazole-4-carboxamide [RHEA:15469]
  Location: Cytoplasm
  Evidence for the pathway: by sequence model
Step 5 of 9: Imidazole glycerol phosphate synthase subunit HisF, gene hisF (Sfum_0483), UniProt A0LFI1, EC 4.3.2.10
  5-[(5-phospho-1-deoxy-D-ribulos-1-ylimino)methylamino]-1-(5-phospho-beta-D-ribosyl)imidazole-4-carboxamide + L-glutamine = D-erythro-1-(imidazol-4-yl)glycerol 3-phosphate + 5-amino-1-(5-phospho-beta-D-ribosyl)imidazole-4-carboxamide + L-glutamate + H(+) [RHEA:24793]
  Location: Cytoplasm
  Evidence for the pathway: by sequence model
Step 6 of 9: Imidazoleglycerol-phosphate dehydratase, gene hisB (Sfum_4004), UniProt A0LQG8, EC 4.2.1.19
  D-erythro-1-(imidazol-4-yl)glycerol 3-phosphate = 3-(imidazol-4-yl)-2-oxopropyl phosphate + H2O [RHEA:11040]
  Location: Cytoplasm
  Evidence for the pathway: by sequence model
